Reaction: complement factor Ba + complement factor Bb = complement factor B + H2O
Not balanced or not checked.
Compounds:
- complement factor Ba (MNXM16826; metacycM:complement-factor-Ba)
- complement factor Bb (MNXM16827; metacycM:complement-factor-bb)
- complement factor B (MNXM96920; metacycM:complement-factor-B)
- H2O (WATER; mnx:WATER), H2O, charge 0, SMILES [H]O[H]

The same reaction in each source database:
- MetaCyc: complement factor B + H2O => complement factor Ba + complement factor Bb
- ModelSEED: H2O + complement-factor-B = complement-factor-Ba + complement-factor-bb

Names: complement factor D; 3.4.21.46-RXN.c; C3 proactivator convertase; factor D; factor D (complement); properdin factor D esterase
EC numbers: 3.4.21.46 (complement factor D)
Source identifiers: MetaCyc 3.4.21.46-RXN, ModelSEED rxn18097
MetaNetX MNXR115485
